Organism: Synechococcus sp. (strain CC9311)

Sub-pathway: isopentenyl diphosphate from 1-deoxy-D-xylulose 5-phosphate
Step 1 of 6: 1-deoxy-D-xylulose 5-phosphate reductoisomerase, gene dxr (sync_0920), UniProt Q0IBN9, EC 1.1.1.267
  1-deoxy-D-xylulose 5-phosphate + NADPH + H(+) => 2-C-methyl-D-erythritol 4-phosphate + NADP(+) [RHEA:13717]
  Cofactors: Mg(2+), Mn(2+)
  Function: Catalyzes the NADPH-dependent rearrangement and reduction of 1-deoxy-D-xylulose-5-phosphate (DXP) to 2-C-methyl-D-erythritol 4-phosphate (MEP).
  Evidence for the pathway: by sequence model
Step 2 of 6: 2-C-methyl-D-erythritol 4-phosphate cytidylyltransferase, gene ispD (sync_2140), UniProt Q0I880, EC 2.7.7.60
  2-C-methyl-D-erythritol 4-phosphate + CTP + H(+) = 4-CDP-2-C-methyl-D-erythritol + diphosphate [RHEA:13429]
  Function: Catalyzes the formation of 4-diphosphocytidyl-2-C-methyl-D-erythritol from CTP and 2-C-methyl-D-erythritol 4-phosphate (MEP).
  Evidence for the pathway: by sequence model
Step 3 of 6: 4-diphosphocytidyl-2-C-methyl-D-erythritol kinase, gene ispE (sync_1593), UniProt Q0I9S4, EC 2.7.1.148
  4-CDP-2-C-methyl-D-erythritol + ATP = 4-CDP-2-C-methyl-D-erythritol 2-phosphate + ADP + H(+) [RHEA:18437]
  Function: Catalyzes the phosphorylation of the position 2 hydroxy group of 4-diphosphocytidyl-2C-methyl-D-erythritol.
  Evidence for the pathway: by sequence model
Step 4 of 6: 2-C-methyl-D-erythritol 2,4-cyclodiphosphate synthase, gene ispF (sync_0781), UniProt Q0IC27, EC 4.6.1.12
  4-CDP-2-C-methyl-D-erythritol 2-phosphate = 2-C-methyl-D-erythritol 2,4-cyclic diphosphate + CMP [RHEA:23864]
  Cofactors: a divalent metal cation
  Evidence for the pathway: by sequence model
Step 5 of 6: 4-hydroxy-3-methylbut-2-en-1-yl diphosphate synthase (ferredoxin), gene ispG (sync_1674), UniProt Q0I9J4, EC 1.17.7.1
  (2E)-4-hydroxy-3-methylbut-2-enyl diphosphate + 2 oxidized [2Fe-2S]-[ferredoxin] + H2O = 2-C-methyl-D-erythritol 2,4-cyclic diphosphate + 2 reduced [2Fe-2S]-[ferredoxin] + H(+) [RHEA:26119]
  Cofactors: [4Fe-4S] cluster
  Function: Converts 2C-methyl-D-erythritol 2,4-cyclodiphosphate (ME-2,4cPP) into 1-hydroxy-2-methyl-2-(E)-butenyl 4-diphosphate.
  Evidence for the pathway: by sequence model
Step 6 of 6: 4-hydroxy-3-methylbut-2-enyl diphosphate reductase, gene ispH (sync_0292), UniProt Q0IDE5, EC 1.17.7.4
  isopentenyl diphosphate + 2 oxidized [2Fe-2S]-[ferredoxin] + H2O = (2E)-4-hydroxy-3-methylbut-2-enyl diphosphate + 2 reduced [2Fe-2S]-[ferredoxin] + 2 H(+) [RHEA:24488]
  dimethylallyl diphosphate + 2 oxidized [2Fe-2S]-[ferredoxin] + H2O = (2E)-4-hydroxy-3-methylbut-2-enyl diphosphate + 2 reduced [2Fe-2S]-[ferredoxin] + 2 H(+) [RHEA:24825]
  Cofactors: [4Fe-4S] cluster
  Evidence for the pathway: by sequence model

Pathway: isopentenyl diphosphate biosynthesis via DXP pathway (isoprenoid biosynthesis) in Synechococcus sp. (strain CC9311).
